Air Pollutants (part 17 of 49)
Mus musculus, Comparative Toxicogenomics Database, MeSH D000393

- [Air Pollutants results in increased abundance of Ozone] which results in increased expression of GJB3 mRNA (PMID 27106289)
- [Air Pollutants results in increased abundance of [Ozone co-treated with Soot]] which results in increased expression of GJB4 mRNA (PMID 34911549)
- [Air Pollutants results in increased abundance of Ozone] which results in increased expression of GJB4 mRNA (PMID 27106289, 34911549)
- [Air Pollutants results in increased abundance of [Ozone co-treated with Soot]] which results in increased expression of GJB5 mRNA (PMID 34911549)
- [Air Pollutants results in increased abundance of [Ozone co-treated with Soot]] which results in decreased expression of GJB6 mRNA (PMID 34911549)
- [Air Pollutants results in increased abundance of [Ozone co-treated with Soot]] which results in decreased expression of GJC1 mRNA (PMID 34911549)
- [Air Pollutants results in increased abundance of [Ozone co-treated with Soot]] which results in increased expression of GK mRNA (PMID 34911549)
- [Air Pollutants results in increased abundance of Ozone] which results in increased expression of GKN2 mRNA (PMID 27106289)
- [Air Pollutants results in increased abundance of Particulate Matter] which results in increased expression of GLA mRNA (PMID 30682754)
- [Air Pollutants results in increased abundance of Particulate Matter] which results in increased expression of GLB1 protein (PMID 38705039)
- [Air Pollutants results in increased abundance of [Ozone co-treated with Soot]] which results in decreased expression of GLB1L mRNA (PMID 34911549)
- [Air Pollutants results in increased abundance of [Ozone co-treated with Soot]] which results in decreased expression of GLB1L2 mRNA (PMID 34911549)
- [Air Pollutants results in increased abundance of Ozone] which results in decreased expression of GLB1L2 mRNA (PMID 34911549)
- [Air Pollutants results in increased abundance of Ozone] which results in decreased expression of GLB1L3 mRNA (PMID 27106289)
- [Air Pollutants results in increased abundance of Ozone] which results in decreased expression of GLCCI1 mRNA (PMID 27106289, 34911549)
- [Air Pollutants results in increased abundance of [Ozone co-treated with Soot]] which results in decreased expression of GLE1 mRNA (PMID 34911549)
- [Air Pollutants results in increased abundance of Ozone] which results in decreased expression of GLE1 mRNA (PMID 34911549)
- [Air Pollutants results in increased abundance of Particulate Matter] which results in increased expression of GLI2 mRNA (PMID 32579111)
- [Air Pollutants results in increased abundance of [Ozone co-treated with Soot]] which results in increased expression of GLIPR2 mRNA (PMID 34911549)
- [Air Pollutants results in increased abundance of Ozone] which results in increased expression of GLIPR2 mRNA (PMID 34911549)
- [Air Pollutants results in increased abundance of Particulate Matter] which results in decreased expression of GLIPR2 mRNA (PMID 29883952)
- [Air Pollutants results in increased abundance of Particulate Matter] which results in increased expression of GLIPR2 mRNA (PMID 36008994)
- [Air Pollutants results in increased abundance of Soot] which results in increased expression of GLIPR2 mRNA (PMID 34911549)
- [Air Pollutants results in increased abundance of Particulate Matter] which results in increased expression of GLIS2 mRNA (PMID 32579111)
- [Air Pollutants results in increased abundance of [Ozone co-treated with Soot]] which results in decreased expression of GLP1R mRNA (PMID 34911549)
- [Air Pollutants results in increased abundance of Ozone] which results in decreased expression of GLP1R mRNA (PMID 34911549)
- [Air Pollutants results in increased abundance of [Ozone co-treated with Soot]] which results in increased expression of GLRX mRNA (PMID 34911549)
- [Air Pollutants results in increased abundance of Ozone] which results in increased expression of GLRX2 mRNA (PMID 27106289)
- [Air Pollutants results in increased abundance of Particulate Matter] which results in increased expression of GLRX3 mRNA (PMID 32579111)
- [Air Pollutants results in increased abundance of Particulate Matter] which results in increased expression of GLS mRNA (PMID 34150234)
- [Air Pollutants results in increased abundance of [Ozone co-treated with Soot]] which results in decreased expression of GLT1D1 mRNA (PMID 34911549)
- [Air Pollutants results in increased abundance of Particulate Matter] which results in increased expression of GLT1D1 mRNA (PMID 32579111)
- [Air Pollutants results in increased abundance of Particulate Matter] which results in decreased expression of GLUL mRNA (PMID 32780721)
- [Air Pollutants results in increased abundance of Particulate Matter] which results in increased expression of GLYCAM1 mRNA (PMID 36068749)
- [Air Pollutants results in increased abundance of [Ozone co-treated with Soot]] which results in increased expression of GMDS mRNA (PMID 34911549)
- [Air Pollutants results in increased abundance of Ozone] which results in increased expression of GMDS mRNA (PMID 34911549)
- [Air Pollutants results in increased abundance of Ozone] which results in decreased expression of GMFG mRNA (PMID 34911549)
- [Air Pollutants results in increased abundance of [Ozone co-treated with Soot]] which results in increased expression of GMNC mRNA (PMID 34911549)
- [Air Pollutants results in increased abundance of Ozone] which results in increased expression of GMNC mRNA (PMID 34911549)
- [Air Pollutants results in increased abundance of [Ozone co-treated with Soot]] which results in increased expression of GMNN mRNA (PMID 34911549)
- [Air Pollutants results in increased abundance of Ozone] which results in increased expression of GMNN mRNA (PMID 34911549)
- [Air Pollutants results in increased abundance of [Ozone co-treated with Soot]] which results in increased expression of GMPR mRNA (PMID 34911549)
- [Air Pollutants results in increased abundance of Ozone] which results in increased expression of GNA15 mRNA (PMID 34911549)
- [Air Pollutants results in increased abundance of Particulate Matter] which results in increased expression of GNAI1 mRNA (PMID 32780721)
- [Air Pollutants results in increased abundance of [Ozone co-treated with Soot]] which results in decreased expression of GNAO1 mRNA (PMID 34911549)
- [Air Pollutants results in increased abundance of Ozone] which results in decreased expression of GNAS mRNA (PMID 27106289)
- [Air Pollutants results in increased abundance of Particulate Matter] which results in increased expression of GNAZ mRNA (PMID 32579111)
- [Air Pollutants results in increased abundance of Particulate Matter] which results in decreased expression of GNB3 mRNA (PMID 29883952)
- [Air Pollutants results in increased abundance of Particulate Matter] which results in decreased expression of GNB4 mRNA (PMID 29883952)
- [Air Pollutants results in increased abundance of Particulate Matter] which results in increased expression of GNG11 mRNA (PMID 32579111)
- [Air Pollutants results in increased abundance of [Ozone co-treated with Soot]] which results in decreased expression of GNG2 mRNA (PMID 34911549)
- [Air Pollutants results in increased abundance of Ozone] which results in decreased expression of GNG2 mRNA (PMID 34911549)
- [Air Pollutants results in increased abundance of [Ozone co-treated with Soot]] which results in increased expression of GNG5 mRNA (PMID 34911549)
- [Air Pollutants results in increased abundance of Particulate Matter] which results in decreased expression of GNG5 mRNA (PMID 29883952)
- [Air Pollutants results in increased abundance of Particulate Matter] which results in increased expression of GNGT2 mRNA (PMID 32579111)
- [Air Pollutants results in increased abundance of [Ozone co-treated with Soot]] which results in increased expression of GNL3 mRNA (PMID 34911549)
- [Air Pollutants results in increased abundance of [Ozone co-treated with Soot]] which results in decreased expression of GNMT mRNA (PMID 34911549)
- [Air Pollutants results in increased abundance of Ozone] which results in decreased expression of GNMT mRNA (PMID 34911549)
- [Air Pollutants results in increased abundance of [Ozone co-treated with Soot]] which results in increased expression of GNPTAB mRNA (PMID 34911549)
- [Air Pollutants results in increased abundance of Ozone] which results in increased expression of GNPTAB mRNA (PMID 34911549)
- [Air Pollutants results in increased abundance of Soot] which results in increased expression of GNPTAB mRNA (PMID 34911549)
- [Air Pollutants results in increased abundance of Particulate Matter] which results in increased expression of GNS mRNA (PMID 30682754)
- [Air Pollutants results in increased abundance of Particulate Matter] which results in increased expression of GOLGA2 mRNA (PMID 32579111)
- [Air Pollutants results in increased abundance of Particulate Matter] which results in increased expression of GOLGB1 mRNA (PMID 32579111)
- [Air Pollutants results in increased abundance of Ozone] which results in increased expression of GOLIM4 mRNA (PMID 27106289)
- [Air Pollutants results in increased abundance of [Ozone co-treated with Soot]] which results in increased expression of GOLM1 mRNA (PMID 34911549)
- [Air Pollutants results in increased abundance of Ozone] which results in increased expression of GOLM1 mRNA (PMID 34911549)
- [Air Pollutants results in increased abundance of [Ozone co-treated with Soot]] which results in decreased expression of GOLM2 mRNA (PMID 34911549)
- [Air Pollutants results in increased abundance of Particulate Matter] which results in decreased expression of GOLPH3 mRNA (PMID 29883952)
- [Air Pollutants results in increased abundance of Particulate Matter] which results in increased expression of GON4L mRNA (PMID 32579111)
- [Air Pollutants results in increased abundance of Particulate Matter] which affects the expression of GOT1 mRNA (PMID 32780721)
- [Air Pollutants results in increased abundance of [Ozone co-treated with Soot]] which results in increased expression of GOT1L1 mRNA (PMID 34911549)
- [Air Pollutants results in increased abundance of Particulate Matter] which results in decreased expression of GOT1L1 mRNA (PMID 29883952)
- [Air Pollutants results in increased abundance of [Ozone co-treated with Soot]] which results in decreased expression of GP1BA mRNA (PMID 34911549)
- [Air Pollutants results in increased abundance of Ozone] which results in decreased expression of GP1BA mRNA (PMID 27106289)
- [Air Pollutants results in increased abundance of Soot] which results in increased expression of GP1BA mRNA (PMID 34911549)
- [Air Pollutants results in increased abundance of Ozone] which results in decreased expression of GP1BB mRNA (PMID 34911549)
- [Air Pollutants results in increased abundance of [Ozone co-treated with Soot]] which results in increased expression of GP2 mRNA (PMID 34911549)
- [Air Pollutants results in increased abundance of [Ozone co-treated with Soot]] which results in decreased expression of GP5 mRNA (PMID 34911549)
- [Air Pollutants results in increased abundance of Ozone] which results in decreased expression of GP5 mRNA (PMID 34911549)
- [Air Pollutants results in increased abundance of Soot] which results in increased expression of GP5 mRNA (PMID 34911549)
- [Air Pollutants results in increased abundance of Ozone] which results in decreased expression of GP6 mRNA (PMID 27106289)
- [Air Pollutants results in increased abundance of [Ozone co-treated with Soot]] which results in decreased expression of GP9 mRNA (PMID 34911549)
- [Air Pollutants results in increased abundance of Ozone] which results in decreased expression of GP9 mRNA (PMID 34911549)
- [Air Pollutants results in increased abundance of Soot] which results in increased expression of GP9 mRNA (PMID 34911549)
- [Air Pollutants results in increased abundance of Particulate Matter] which results in increased expression of GPAT3 mRNA (PMID 36008994)
- [Air Pollutants results in increased abundance of [Ozone co-treated with Soot]] which results in increased expression of GPATCH2L mRNA (PMID 34911549)
- [Air Pollutants results in increased abundance of Soot] which results in increased expression of GPATCH2L mRNA (PMID 34911549)
- [Air Pollutants results in increased abundance of [Ozone co-treated with Soot]] which results in increased expression of GPATCH4 mRNA (PMID 34911549)
- [Air Pollutants results in increased abundance of Particulate Matter] which results in increased expression of GPATCH4 mRNA (PMID 34356074)
- [Air Pollutants results in increased abundance of Particulate Matter] which results in increased expression of GPATCH8 mRNA (PMID 32579111)
- [Air Pollutants results in increased abundance of [Ozone co-treated with Soot]] which results in increased expression of GPC1 mRNA (PMID 34911549)
- [Air Pollutants results in increased abundance of Particulate Matter] which results in increased expression of GPC1 mRNA (PMID 32780721)
- [Air Pollutants results in increased abundance of [Ozone co-treated with Soot]] which results in decreased expression of GPC3 mRNA (PMID 34911549)
- [Air Pollutants results in increased abundance of Ozone] which results in decreased expression of GPC3 mRNA (PMID 27106289)
- [Air Pollutants results in increased abundance of Particulate Matter] which results in decreased expression of GPD1 mRNA (PMID 36858098)
- [Air Pollutants results in increased abundance of Particulate Matter] which results in decreased expression of GPD1L mRNA (PMID 36008994)
- [Air Pollutants results in increased abundance of [Ozone co-treated with Soot]] which results in decreased expression of GPIHBP1 mRNA (PMID 34911549)
- [Air Pollutants results in increased abundance of Ozone] which results in decreased expression of GPIHBP1 mRNA (PMID 27106289, 34911549)
- [Air Pollutants results in increased abundance of Ozone] which results in decreased expression of GPM6A mRNA (PMID 27106289)
- [Air Pollutants results in increased abundance of [Ozone co-treated with Soot]] which results in decreased expression of GPM6B mRNA (PMID 34911549)
- [Air Pollutants results in increased abundance of [Ozone co-treated with Soot]] which results in increased expression of GPNMB mRNA (PMID 34911549)
- [Air Pollutants results in increased abundance of Ozone] which results in increased expression of GPNMB mRNA (PMID 34911549)
- [Air Pollutants results in increased abundance of Soot] which results in increased expression of GPNMB mRNA (PMID 34911549)
- [Air Pollutants results in increased abundance of Particulate Matter] which results in increased expression of GPR107 mRNA (PMID 32579111)
- [Air Pollutants results in increased abundance of Ozone] which results in decreased expression of GPR137C mRNA (PMID 27106289)
- [Air Pollutants results in increased abundance of [Ozone co-treated with Soot]] which results in decreased expression of GPR141 mRNA (PMID 34911549)
- [Air Pollutants results in increased abundance of Particulate Matter] which results in decreased expression of GPR141 mRNA (PMID 29883952)
- [Air Pollutants results in increased abundance of Soot] which results in increased expression of GPR141 mRNA (PMID 34911549)
- [Air Pollutants results in increased abundance of [Ozone co-treated with Soot]] which results in decreased expression of GPR141B mRNA (PMID 34911549)
- [Air Pollutants results in increased abundance of Ozone] which results in decreased expression of GPR141B mRNA (PMID 34911549)
- [Air Pollutants results in increased abundance of [Ozone co-treated with Soot]] which results in decreased expression of GPR146 mRNA (PMID 34911549)
- [Air Pollutants results in increased abundance of Ozone] which results in decreased expression of GPR150 mRNA (PMID 27106289)
- [Air Pollutants results in increased abundance of Particulate Matter] which results in decreased expression of GPR15LG mRNA (PMID 36008994)
- [Air Pollutants results in increased abundance of [Ozone co-treated with Soot]] which results in increased expression of GPR160 mRNA (PMID 34911549)
- [Air Pollutants results in increased abundance of Ozone] which results in increased expression of GPR160 mRNA (PMID 34911549)
- [Air Pollutants results in increased abundance of [Ozone co-treated with Soot]] which results in decreased expression of GPR171 mRNA (PMID 34911549)
- [Air Pollutants results in increased abundance of Ozone] which results in decreased expression of GPR171 mRNA (PMID 34911549)
- [Air Pollutants results in increased abundance of Particulate Matter] which results in increased expression of GPR173 mRNA (PMID 32579111)
- [Air Pollutants results in increased abundance of [Ozone co-treated with Soot]] which results in decreased expression of GPR174 mRNA (PMID 34911549)
- [Air Pollutants results in increased abundance of Ozone] which results in decreased expression of GPR174 mRNA (PMID 34911549)
- [Air Pollutants results in increased abundance of Ozone] which results in increased expression of GPR176 mRNA (PMID 27106289)
- [Air Pollutants results in increased abundance of [Ozone co-treated with Soot]] which results in decreased expression of GPR18 mRNA (PMID 34911549)
- [Air Pollutants results in increased abundance of [Ozone co-treated with Soot]] which results in decreased expression of GPR183 mRNA (PMID 34911549)
- [Air Pollutants results in increased abundance of Particulate Matter] which results in decreased expression of GPR183 mRNA (PMID 36008994)
- [Air Pollutants results in increased abundance of Ozone] which results in increased expression of GPR35 mRNA (PMID 27106289)
- [Air Pollutants results in increased abundance of [Ozone co-treated with Soot]] which results in decreased expression of GPR4 mRNA (PMID 34911549)
- [Air Pollutants results in increased abundance of Ozone] which results in increased expression of GPR63 mRNA (PMID 34911549)
- [Air Pollutants results in increased abundance of [Ozone co-treated with Soot]] which results in decreased expression of GPR65 mRNA (PMID 34911549)
- [Air Pollutants results in increased abundance of [Ozone co-treated with Soot]] which results in decreased expression of GPR68 mRNA (PMID 34911549)
- [Air Pollutants results in increased abundance of Ozone] which results in decreased expression of GPR75 mRNA (PMID 27106289)
- [Air Pollutants results in increased abundance of Ozone] which results in decreased expression of GPR82 mRNA (PMID 27106289)
- [Air Pollutants results in increased abundance of Particulate Matter] which results in increased expression of GPR84 mRNA (PMID 36008994)
- [Air Pollutants results in increased abundance of [Ozone co-treated with Soot]] which results in increased expression of GPR85 mRNA (PMID 34911549)
- [Air Pollutants results in increased abundance of [Ozone co-treated with Soot]] which results in decreased expression of GPRASP1 mRNA (PMID 34911549)
- [Air Pollutants results in increased abundance of Ozone] which results in decreased expression of GPRASP1 mRNA (PMID 27106289)
- [Air Pollutants results in increased abundance of Ozone] which results in decreased expression of GPRASP2 mRNA (PMID 27106289)
- [Air Pollutants results in increased abundance of Particulate Matter] which results in increased expression of GPRC5A mRNA (PMID 34356074, 36008994)
- [Air Pollutants results in increased abundance of [Ozone co-treated with Soot]] which results in increased expression of GPRC5C mRNA (PMID 34911549)
- [Air Pollutants results in increased abundance of Particulate Matter] which results in decreased expression of GPRC5D mRNA (PMID 32579111)
- [Air Pollutants results in increased abundance of [Ozone co-treated with Soot]] which results in decreased expression of GPRC6A mRNA (PMID 34911549)
- [Air Pollutants results in increased abundance of Ozone] which results in decreased expression of GPRC6A mRNA (PMID 34911549)
- [Air Pollutants results in increased abundance of Particulate Matter] which results in increased expression of GPRIN1 mRNA (PMID 32579111)
- [Air Pollutants results in increased abundance of [Ozone co-treated with Soot]] which results in decreased expression of GPRIN3 mRNA (PMID 34911549)
- [Air Pollutants results in increased abundance of [Ozone co-treated with Soot]] which results in decreased expression of GPSM1 mRNA (PMID 34911549)
- [Air Pollutants results in increased abundance of Ozone] which results in decreased expression of GPSM1 mRNA (PMID 34911549)
- [Air Pollutants results in increased abundance of Ozone] which results in decreased expression of GPSM3 mRNA (PMID 34911549)
- [Air Pollutants results in increased abundance of [Ozone co-treated with Soot]] which results in decreased expression of GPT mRNA (PMID 34911549)
- [Air Pollutants results in increased abundance of Particulate Matter] which results in increased expression of GPT protein (PMID 39979029)
- [Air Pollutants results in increased abundance of Particulate Matter] which results in increased expression of GPX2 mRNA (PMID 20932730)
- [Air Pollutants results in increased abundance of Particulate Matter] which results in decreased expression of GPX2-PS1 mRNA (PMID 32579111)
- [Air Pollutants results in increased abundance of [Ozone co-treated with Soot]] which results in decreased expression of GPX3 mRNA (PMID 34911549)
- [Air Pollutants results in increased abundance of Ozone] which results in decreased expression of GPX3 mRNA (PMID 34911549)
- [Air Pollutants results in increased abundance of Particulate Matter] which results in decreased expression of GPX3 mRNA (PMID 20932730)
- [Air Pollutants results in increased abundance of Particulate Matter] which results in increased expression of GPX3 mRNA (PMID 39002939)
- [Air Pollutants results in increased abundance of [Ozone co-treated with Soot]] which results in increased expression of GPX4 mRNA (PMID 34911549)
- [Air Pollutants results in increased abundance of Particulate Matter] which results in decreased expression of GPX4 mRNA (PMID 20932730)
- [Air Pollutants results in increased abundance of Particulate Matter] which results in decreased expression of GPX4 protein (PMID 35608139)
- ferrostatin-1 inhibits the reaction [[Air Pollutants results in increased abundance of Particulate Matter] which results in decreased expression of GPX4 protein] (PMID 35608139)
- Tetradecanoylphorbol Acetate inhibits the reaction [[Air Pollutants results in increased abundance of Particulate Matter] which results in decreased expression of GPX4 protein] (PMID 35608139)
- [Air Pollutants results in increased abundance of Particulate Matter] which results in increased expression of GPX5 mRNA (PMID 32780721)
- [Air Pollutants results in increased abundance of [Ozone co-treated with Soot]] which results in increased expression of GPX7 mRNA (PMID 34911549)
- [Air Pollutants results in increased abundance of Particulate Matter] which results in increased expression of GPX7 mRNA (PMID 20932730)
- [Air Pollutants results in increased abundance of Particulate Matter] which results in increased expression of GRAMD1B mRNA (PMID 32579111)
- [Air Pollutants results in increased abundance of Particulate Matter] which results in increased expression of GRAMD2A mRNA (PMID 32579111)
- [Air Pollutants results in increased abundance of [Ozone co-treated with Soot]] which results in decreased expression of GRAP mRNA (PMID 34911549)
- [Air Pollutants results in increased abundance of Ozone] which results in decreased expression of GRAP mRNA (PMID 27106289, 34911549)
- [Air Pollutants results in increased abundance of [Ozone co-treated with Soot]] which results in decreased expression of GRAP2 mRNA (PMID 34911549)
- [Air Pollutants results in increased abundance of Ozone] which results in decreased expression of GRAP2 mRNA (PMID 34911549)
- [Air Pollutants results in increased abundance of Particulate Matter] which results in increased expression of GRB14 mRNA (PMID 32579111)
- [Air Pollutants results in increased abundance of Ozone] which results in increased expression of GREB1L mRNA (PMID 34911549)
- [Air Pollutants results in increased abundance of [Ozone co-treated with Soot]] which results in increased expression of GREM1 mRNA (PMID 34911549)
- [Air Pollutants results in increased abundance of Particulate Matter] which results in increased expression of GREM2 mRNA (PMID 32780721)
- [Air Pollutants results in increased abundance of [Ozone co-treated with Soot]] which results in decreased expression of GRIA1 mRNA (PMID 34911549)
- [Air Pollutants results in increased abundance of Ozone] which results in decreased expression of GRIA1 mRNA (PMID 34911549)
- [Air Pollutants results in increased abundance of Particulate Matter] which results in decreased expression of GRIA1 mRNA (PMID 32004873)
- [Air Pollutants results in increased abundance of [Ozone co-treated with Soot]] which results in decreased expression of GRIA3 mRNA (PMID 34911549)
- [Air Pollutants results in increased abundance of Particulate Matter] which results in increased expression of GRIA3 mRNA (PMID 29883952)
- [Air Pollutants results in increased abundance of Particulate Matter] which results in increased expression of GRIK3 mRNA (PMID 32579111)
- [Air Pollutants results in increased abundance of Particulate Matter] which results in increased expression of GRIK5 mRNA (PMID 32579111)
- [Air Pollutants results in increased abundance of Particulate Matter] which results in increased expression of GRIN1 mRNA (PMID 32579111)
- [Air Pollutants results in increased abundance of Particulate Matter] which results in increased expression of GRIN2D mRNA (PMID 32579111)
- [Air Pollutants results in increased abundance of [Ozone co-treated with Soot]] which results in increased expression of GRIN3A mRNA (PMID 34911549)
- [Air Pollutants results in increased abundance of Particulate Matter] which results in increased expression of GRIN3B mRNA (PMID 34150234)
- [Air Pollutants results in increased abundance of Particulate Matter] which results in increased expression of GRINA mRNA (PMID 32579111)
- [Air Pollutants results in increased abundance of Soot] which results in increased expression of GRINA mRNA (PMID 34911549)
- [Air Pollutants results in increased abundance of [Ozone co-treated with Soot]] which results in increased expression of GRIP1 mRNA (PMID 34911549)
- [Air Pollutants results in increased abundance of Particulate Matter] which results in decreased expression of GRIP1 mRNA (PMID 29883952)
- [Air Pollutants results in increased abundance of Particulate Matter] which results in increased expression of GRIP2 mRNA (PMID 32579111)
- [Air Pollutants results in increased abundance of [Ozone co-treated with Soot]] which results in decreased expression of GRK5 mRNA (PMID 34911549)
- [Air Pollutants results in increased abundance of Particulate Matter] which results in decreased expression of GRK5 mRNA (PMID 33241196)
- [Air Pollutants results in increased abundance of Particulate Matter] which results in increased expression of GRM2 mRNA (PMID 32579111)
- [Air Pollutants results in increased abundance of Ozone] which results in decreased expression of GRTP1 mRNA (PMID 27106289)
- [Air Pollutants results in increased abundance of Particulate Matter] which results in decreased expression of GRTP1 mRNA (PMID 36008994)
- [Air Pollutants results in increased abundance of Particulate Matter] which results in increased expression of GSAP mRNA (PMID 36008994)
- [[Air Pollutants results in increased abundance of Particulate Matter] which co-treated with Ovalbumin] results in increased expression of GSDMC mRNA (PMID 32846909)
- [Air Pollutants results in increased abundance of Particulate Matter] which results in increased expression of GSDMC mRNA (PMID 32846909)
- [[Air Pollutants results in increased abundance of Particulate Matter] which co-treated with Ovalbumin] results in increased expression of GSDMC2 mRNA (PMID 32846909)
- [Air Pollutants results in increased abundance of Particulate Matter] which results in increased expression of GSDMD mRNA (PMID 34029838)
- [Air Pollutants results in increased abundance of Particulate Matter] which results in increased expression of GSDMD protein (PMID 34029838)
- benzyloxycarbonyltyrosyl-valyl-alanyl-aspartic acid fluoromethyl ketone inhibits the reaction [[Air Pollutants results in increased abundance of Particulate Matter] which results in increased expression of GSDMD mRNA] (PMID 34029838)
- benzyloxycarbonyltyrosyl-valyl-alanyl-aspartic acid fluoromethyl ketone inhibits the reaction [[Air Pollutants results in increased abundance of Particulate Matter] which results in increased expression of GSDMD protein] (PMID 34029838)
- [Air Pollutants results in increased abundance of Soot] which results in increased expression of GSDME mRNA (PMID 34911549)
- [Air Pollutants results in increased abundance of [Ozone co-treated with Soot]] which results in decreased expression of GSG1L mRNA (PMID 34911549)
- [Air Pollutants results in increased abundance of Particulate Matter] which results in increased expression of GSG1L mRNA (PMID 32579111)
- [Air Pollutants results in increased abundance of Particulate Matter] which results in increased expression of GSG2 mRNA (PMID 29883952)
- [Air Pollutants results in increased abundance of [Ozone co-treated with Soot]] which results in decreased expression of GSN mRNA (PMID 34911549)
- [Air Pollutants results in increased abundance of Ozone] which results in decreased expression of GSN mRNA (PMID 34911549)
- [Air Pollutants results in increased abundance of Particulate Matter] which results in decreased expression of GSN mRNA (PMID 34416640)
- [Air Pollutants results in increased abundance of [Ozone co-treated with Soot]] which results in increased expression of GSR mRNA (PMID 34911549)
